RAD54 (SGD:S000003131)
Organism: Saccharomyces cerevisiae S288C
Type: Gene Ontology causal activity model

Annotated activities:
- RAD54 has DNA translocase activity; part of double-strand break repair via homologous recombination [direct assay, imported information, mutant phenotype: PMID 32502392]
- RAD54 has DNA translocase activity [direct assay: PMID 10506208]
- RAD54 acts in heteroduplex formation [direct assay: PMID 10506208]
- RAD54 acts in DNA geometric change [direct assay: PMID 10506208]
- RAD54 acts in telomere maintenance via recombination [mutant phenotype: PMID 11238918]
- RAD54 acts in double-strand break repair via homologous recombination [imported information: PMID 42095273]
- RAD54 acts in chromatin remodeling [direct assay: PMID 12577053]
- RAD54 has zinc ion binding [automatically integrated combinatorial: PMID 30358795]
Other statements:
- RAD54 (located in cytoplasm) [high throughput direct assay: PMID 22842922]
- RAD54 (located in nucleus) [high throughput direct assay: PMID 22842922]
- RAD54 (located in nucleus) [mutant phenotype: PMID 12399378]